# LSEI_0368 regulon

Organism: Lactobacillus casei ATCC 334
Source: RegPrecise 3
Regulator type: Transcription factor
Regulation mode: repressor
Size: 3 genes in 2 operons
Method: comparative genomics reconstruction; positions are relative to the first gene's start codon

Regulated operons:
Operon LSEI_0368
  Sites: TTGCGGTAACGTTTACGCAA at -169 (score 6.7); TTGTGTAAACGTTTTCGCAT at -71 (score 6.5)
  LSEI_0368: Predicted sugar utilization transcriptional regulator, LacI family
Operon tal-LSEI_0366
  Sites: ATGCGAAAACGTTTACACAA at -142 (score 6.5); TTGCGTAAACGTTACCGCAA at -44 (score 6.7)
  tal (LSEI_0367): Transaldolase (EC 2.2.1.2)
  LSEI_0366: Predicted PTS, EIICD component (EC 2.7.1.69), similar to mannose PTS

Biological process: Sugar utilization
Regulator family: LacI
Regulator locus tag: LSEI_0368
Regulog: LSEI_0368 - Lactobacillaceae
